Amino acid metabolism: Tyrosine metabolism in Phaeodactylum tricornutum CCAP 1055/1
Subsystem of iLB1027_lipid, a genome-scale metabolic model of Phaeodactylum tricornutum CCAP 1055/1. It holds 5 reactions and 5 genes.

1. Tyrosine transaminase, EC 2.6.1.57, 2.6.1.5, 2.6.1.9, 2.6.1.1
   2-Oxoglutarate + L-Tyrosine <=> 3-(4-Hydroxyphenyl)pyruvate + L-Glutamate  (cytosol)
   Genes: PHATRDRAFT_51609

2. 4 Hydroxyphenylpyruvateoxygen oxidoreductase, EC 1.13.11.27
   3-(4-Hydroxyphenyl)pyruvate + O2 => CO2 + Homogentisate  (cytosol)
   Genes: PHATRDRAFT_44384

3. Homogentisateoxygen 1 2 oxidoreductase  decyclizing, EC 1.13.11.5
   Homogentisate + O2 => 4 Maleylacetoacetate + H+  (cytosol)
   Genes: PHATRDRAFT_49112

4. Maleylacetoacetate isomerase, EC 5.2.1.2
   4 Maleylacetoacetate => 4 Fumarylacetoacetate  (cytosol)
   Genes: PHATRDRAFT_36390

5. Fumarylacetoacetase, EC 3.7.1.2
   4 Fumarylacetoacetate + H2O => Acetoacetate + Fumarate + H+  (cytosol)
   Genes: Phatr3_EG02215